Pathway figure: Schematic representation of nAChR localization within the nigrostriatal pathway based on receptor binding, antibody immunoprecipitation and functional studies
Paper: Nicotinic receptors as CNS targets for Parkinson’s disease. Maryka Quik, et al. Biochem Pharmacol. ;74(8):1224-1234. PMC2046219, F3

Caption: Schematic representation of nAChR localization within the nigrostriatal pathway based on receptor binding, antibody immunoprecipitation and functional studies. The nigrostriatal dopaminergic terminals express three subtypes, the α4β2*, α6β2β3 and α6α4β2β3 nAChR populations. The results of lesion studies in animal models suggest that α6α4β2β3 subtype is localized to a select population of dopaminergic terminals that are particularly vulnerable to nigrostriatal insults (black “X”). The α4β2* and α6β2β3 subtypes are most likely present on terminals other than those expressing α6α4β2β3 nAChRs since they are reduced only with more severe dopaminergic lesions (grey “X”). It is not known whether these latter two subtypes are on the same or separate dopaminergic terminals. The precise postsynaptic localization of the α4β2* nAChR subtype in striatum is presently uncertain, but they may be present on cholinergic and/or GABAergic neurons. α7 nAChRs are located on glutamatergic afferent terminals from the cortex. ACh, acetylcholine; DA, dopamine; Glu, glutamate; SN, substantia nigra. The * indicates the possible presence of other nAChR subunits in the receptor complex.
